Moexipril Action Pathway
Source: PathBank, through Pathway Commons. Organism: Homo sapiens.
Genes (2): ACE, REN
Small molecules (2): Angiotensin I; Ile(5)-angiotensin II
Pathway Commons derived these pairs by rule from the database's reactions. Any PMIDs belong to those reactions, and may not test the pair.

Network:
- REN catalyses a step that precedes the step catalysed by ACE.
- Angiotensin I is consumed under control of ACE.
- Angiotensin I is used to produce Ile(5)-angiotensin II.
- ACE controls production of Ile(5)-angiotensin II.
- REN controls production of Angiotensin I.